A KEGG ortholog group

Functional classification
- KEGG Orthology (KO) > Brite Hierarchies > Protein families: metabolism > Cytochrome P450
- Cytochrome P450 > Cytochrome P450, bacteria type > CYP147 family

This ortholog is fatty acid omega-hydroxylase.
KEGG ortholog K23811
Symbol: CYP147G1
EC: 1.14.-.-

Cross-references
- COG: COG2124

References
- Child SA et al. Selective varpi-1 oxidation of fatty acids by CYP147G1 from Mycobacterium marinum. Biochim Biophys Acta Gen Subj 1863:408-417 (2019) doi:10.1016/j.bbagen.2018.11.013
